Curated chemical-gene interactions, Comparative Toxicogenomics Database
Organism: Chlorocebus aethiops

The compound results in decreased activity of protein:
- MAPK14 (PMID 15659807)

Interactions in context:
- the compound inhibits the reaction [Tetrachlorodibenzodioxin results in increased expression of CYP1A1 mRNA] (PMID 15659807)

Compound: SB 203580 (MeSH C093642)
